MNXR145306: reaction in the MetaNetX namespace

Reaction: CO2 + 4 Hydroxyphenylacetyl CoA + 2 Ferredoxin (reduced) 2[4Fe-4S] = 3-(4-hydroxyphenyl)pyruvate + CoA + 2 Ferredoxin (oxidized) 2[4Fe-4S]
Not balanced or not checked.

The same reaction in each source database:
- BiGG IOR3: CO2 CO2 + H+ + 2 Ferredoxin (reduced) 2[4Fe-4S] + 4 Hydroxyphenylacetyl CoA C29H42N7O18P3S = 3-(4-Hydroxyphenyl)pyruvate + Coenzyme A + 2 Ferredoxin (oxidized) 2[4Fe-4S]
